The Uncharacterized Protein from Unculturable Bacteria-7 (UPUB7) Family (TC 9.B.255)

Transporter Classification Database family. Class 9: Incompletely Characterized Transport Systems; subclass 9.B: Putative transport proteins.

The Uncharacterized Protein from Unculturable Bacteria-7 (UPUB7) Family These proteins are only from uncultureable bacteria. They have variable sizes (200 - 360 aas) and numbers of TMSs (4 - 8). It is possible, but not demonstrated, that these proteins are distantly related to the DMT superfamily (TC# 2.A.7).